Transcription factor: Hoxa1 (homeobox A1)
Species: Mus musculus
Database: TRRUST v2
Content: regulatory links found by sentence-based text mining and checked by hand

Activated targets (1):
- Epha2 (Eph receptor A2): PMID 9733765
